MNXR160915: Phospholipase A2 (18:1(9Z)/14:0) (phosphatidylcholine)

Reaction: 1-18:1(9Z)-2-lysophosphatidylcholine (MNXM1091652) + tetradecanoate (MNXM314) = Phosphatidylcholine(18:1(9Z)/14:0) (MNXM1093762) + H2O (WATER)
Not balanced or not checked.
Compounds:
- 1-18:1(9Z)-2-lysophosphatidylcholine (MNXM1091652; biggM:1agpc181)
- tetradecanoate (MNXM314; chebi:30807), C14H27O2, charge -1, SMILES CCCCCCCCCCCCCC(=O)[O-]
- Phosphatidylcholine(18:1(9Z)/14:0) (MNXM1093762; biggM:pc1819Z140)
- H2O (WATER; mnx:WATER), H2O, charge 0, SMILES [H]O[H]

The same reaction in each source database:
- BiGG PLA2PC_OLE_MYRS_c (Phospholipase A2 (18:1(9Z)/14:0) (phosphatidylcholine)): H+ + Tetradecanoate (n-C14:0) + 1-18:1(9Z)-2-lysophosphatidylcholine = H2O H2O + Phosphatidylcholine(18:1(9Z)/14:0)
